Regulog: T-box(Pro) - Lactobacillaceae
Species: Lactobacillaceae
Database: RegPrecise 3
Biological process: Amino acid metabolism
Effector: Pro-tRNA
Regulator family: RF00230
Regulator type: RNA regulatory element
Genomes: Lactobacillus casei ATCC 334 (2 genes); Lactobacillus reuteri JCM 1112 (3 genes); Lactobacillus rhamnosus GG (2 genes)

Regulated gene orthologs, most conserved first:
- proB (Glutamate 5-kinase (EC 2.7.2.11)): 3 of 3 genomes (LSEI_2358, LAR_0335, LGG_02366)
- proA (Gamma-glutamyl phosphate reductase (EC 1.2.1.41)): 3 of 3 genomes (LSEI_2357, LAR_0334, LGG_02365)
- proI (Pyrroline-5-carboxylate reductase (EC 1.5.1.2)): 1 of 3 genomes (LAR_0333)
